Doxorubicin (part 3 of 10)
Mus musculus, Comparative Toxicogenomics Database, MeSH D004317

- sirtinol inhibits the reaction [Resveratrol inhibits the reaction [Doxorubicin results in increased activity of CASP3 protein]] (PMID 25665036, 26450947)
- STAT3 gene mutant form promotes the reaction [Doxorubicin results in increased activity of CASP3 protein] (PMID 24812279)
- [STAT3 gene mutant form results in increased susceptibility to Doxorubicin] which results in increased activity of CASP3 protein (PMID 24812279)
- tetrakis(N-methyl-4-pyridiniumyl)porphine manganese(III) complex inhibits the reaction [Doxorubicin results in increased cleavage of and results in increased activity of CASP3 protein] (PMID 19286953)
- tetrakis(N-methyl-4-pyridiniumyl)porphine manganese(III) complex inhibits the reaction [Doxorubicin results in increased expression of CASP3 mRNA] (PMID 19286953)
- thymoquinone promotes the reaction [Doxorubicin results in increased activity of CASP3 protein] (PMID 34605108)
- TLR2 gene mutant form inhibits the reaction [Doxorubicin results in increased activity of CASP3 protein] (PMID 15505089)
- tricarbonyldichlororuthenium (II) dimer inhibits the reaction [Doxorubicin results in increased activity of CASP3 protein] (PMID 21443895)
- TRP53 protein mutant form affects the reaction [Doxorubicin results in increased activity of CASP3 protein] (PMID 24812279)
- zinc protoporphyrin inhibits the reaction [Resveratrol inhibits the reaction [Doxorubicin results in increased activity of CASP3 protein]] (PMID 22763982)
- [Zoledronic Acid co-treated with Doxorubicin] results in increased activity of CASP3 protein (PMID 19789217)
- [Doxorubicin co-treated with Dexrazoxane] results in decreased expression of CASP4 mRNA (PMID 26873546)
- Doxorubicin promotes the reaction [AZD 6244 results in increased cleavage of CASP7 protein] (PMID 17876044)
- PARP1 gene mutant form promotes the reaction [Doxorubicin results in increased activity of CASP7 protein] (PMID 15861398)
- [Zoledronic Acid co-treated with Doxorubicin] results in increased activity of CASP8 protein (PMID 19789217)
- 3,3'-diindolylmethane inhibits the reaction [Doxorubicin results in increased cleavage of CASP9 protein] (PMID 38327044)
- 5,10,15,20-tetrakis(N-methyl-4'-pyridyl)porphyrinato-iron(III) inhibits the reaction [Doxorubicin results in increased expression of CASP9 mRNA] (PMID 19286953)
- benzyloxycarbonyl-valyl-alanyl-aspartyl-fluoromethane inhibits the reaction [Doxorubicin results in increased activity of CASP9 protein] (PMID 29653124)
- dicarbine inhibits the reaction [Doxorubicin results in increased activity of CASP9 protein] (PMID 17481927)
- Doxorubicin promotes the reaction [thymoquinone results in increased activity of CASP9 protein] (PMID 34605108)
- Nanotubes, Carbon promotes the reaction [Doxorubicin results in increased expression of CASP9 protein modified form] (PMID 32068018)
- pifithrin inhibits the reaction [Doxorubicin results in increased activity of CASP9 protein] (PMID 29653124)
- tetrakis(N-methyl-4-pyridiniumyl)porphine manganese(III) complex inhibits the reaction [Doxorubicin results in increased expression of CASP9 mRNA] (PMID 19286953)
- thymoquinone promotes the reaction [Doxorubicin results in increased activity of CASP9 protein] (PMID 34605108)
- [Zoledronic Acid co-treated with Doxorubicin] results in increased activity of CASP9 protein (PMID 19789217)
- beta-lapachone inhibits the reaction [Doxorubicin results in decreased activity of CAT protein] (PMID 37867446)
- CYP2J2 protein inhibits the reaction [Doxorubicin results in increased activity of CAT protein] (PMID 19429816)
- FNDC5 protein inhibits the reaction [Doxorubicin results in decreased expression of and results in decreased activity of CAT protein] (PMID 37499777)
- Hesperidin inhibits the reaction [Doxorubicin results in increased activity of CAT protein] (PMID 29481770)
- indole-3-carbinol inhibits the reaction [Doxorubicin results in decreased activity of CAT protein] (PMID 29775573)
- Luteolin inhibits the reaction [Doxorubicin results in increased activity of CAT protein] (PMID 18503759)
- Meloxicam inhibits the reaction [Doxorubicin results in decreased activity of CAT protein] (PMID 24799355)
- MT1 affects the reaction [Doxorubicin results in increased expression of CAT protein] (PMID 21463615)
- MT2 affects the reaction [Doxorubicin results in increased expression of CAT protein] (PMID 21463615)
- naringin inhibits the reaction [Doxorubicin results in decreased expression of CAT protein] (PMID 36811345)
- Plant Extracts inhibits the reaction [Doxorubicin results in increased activity of CAT protein] (PMID 11530832)
- Silymarin inhibits the reaction [Doxorubicin results in decreased expression of CAT protein] (PMID 36811345)
- SIRT6 gene mutant form promotes the reaction [Doxorubicin results in increased expression of CAT mRNA] (PMID 34713381)
- SIRT6 gene mutant form promotes the reaction [Doxorubicin results in increased expression of CAT protein] (PMID 34713381)
- CBR1 protein results in increased susceptibility to Doxorubicin (PMID 11016643, 14583452)
- CBR3 protein results in increased metabolism of Doxorubicin (PMID 25446851)
- [CBR3 protein results in increased metabolism of Doxorubicin] which results in increased chemical synthesis of adriamycinol (PMID 25446851)
- [Dexrazoxane co-treated with Doxorubicin] results in decreased expression of CCDC80 protein (PMID 30517846)
- [Doxorubicin co-treated with Folic Acid] results in increased expression of CCDC88A mRNA (PMID 28608983)
- Nanotubes, Carbon promotes the reaction [Doxorubicin results in increased expression of CCL2 protein] (PMID 32068018)
- Niclosamide inhibits the reaction [Doxorubicin results in increased expression of CCL2 mRNA] (PMID 28318631)
- Niclosamide inhibits the reaction [Doxorubicin results in increased expression of CCL20 mRNA] (PMID 28318631)
- [[MT1 protein co-treated with MT2 protein] affects the susceptibility to Doxorubicin] which affects the expression of CCL21A mRNA (PMID 21040762)
- [[MT1 protein co-treated with MT2 protein] affects the susceptibility to Doxorubicin] which affects the expression of CCL21B mRNA (PMID 21040762)
- [[MT1 protein co-treated with MT2 protein] affects the susceptibility to Doxorubicin] which affects the expression of CCL21D mRNA (PMID 21040762)
- Lovastatin inhibits the reaction [Doxorubicin results in increased expression of CCN2 mRNA] (PMID 22712078, 28710503)
- NSC 23766 inhibits the reaction [Doxorubicin results in increased expression of CCN2 mRNA] (PMID 28710503)
- Doxorubicin promotes the reaction [AZD 6244 results in decreased expression of CCNB1 protein] (PMID 17876044)
- [Zoledronic Acid co-treated with Doxorubicin] results in decreased expression of CCNB1 protein (PMID 19789217)
- Doxorubicin promotes the reaction [AZD 6244 results in decreased expression of and results in decreased phosphorylation of CCND1 protein] (PMID 17876044)
- Doxorubicin promotes the reaction [thymoquinone results in decreased expression of CCND1 protein] (PMID 34605108)
- thymoquinone inhibits the reaction [Doxorubicin results in increased expression of CCND1 protein] (PMID 34605108)
- [Zoledronic Acid co-treated with Doxorubicin] results in decreased expression of CCND1 protein (PMID 19789217)
- [[MT1 protein co-treated with MT2 protein] affects the susceptibility to Doxorubicin] which affects the expression of CCND2 mRNA (PMID 21040762)
- [Zoledronic Acid co-treated with Doxorubicin] results in decreased expression of CCND3 protein (PMID 19789217)
- [Zoledronic Acid co-treated with Doxorubicin] results in decreased expression of CCNE1 protein (PMID 19789217)
- Resveratrol affects the reaction [Doxorubicin results in decreased expression of CD34 protein] (PMID 36925030)
- SIRT6 protein inhibits the reaction [Doxorubicin results in decreased expression of CD36 mRNA] (PMID 38395252)
- CD59 gene mutant form results in increased susceptibility to Doxorubicin (PMID 16951374)
- Nanotubes, Carbon promotes the reaction [Doxorubicin results in increased expression of CD86 protein] (PMID 32068018)
- [[MT1 protein co-treated with MT2 protein] affects the susceptibility to Doxorubicin] which affects the expression of CDADC1 mRNA (PMID 21040762)
- [Doxorubicin co-treated with Folic Acid] results in increased expression of CDC5L mRNA (PMID 28608983)
- Doxorubicin promotes the reaction [AZD 6244 results in decreased expression of CDK2 protein] (PMID 17876044)
- Doxorubicin promotes the reaction [CDK2 protein binds to FOXO1 protein] (PMID 32075913)
- PARP1 gene mutant form inhibits the reaction [Doxorubicin results in increased phosphorylation of CDK2 protein] (PMID 15861398)
- [Zoledronic Acid co-treated with Doxorubicin] results in decreased expression of CDK2 protein (PMID 19789217)
- Doxorubicin promotes the reaction [AZD 6244 results in decreased expression of CDK4 protein] (PMID 17876044)
- [Zoledronic Acid co-treated with Doxorubicin] results in decreased expression of CDK4 protein (PMID 19789217)
- CDKN1A gene mutant form inhibits the reaction [Doxorubicin results in increased expression of IFNG protein] (PMID 21920376)
- CDKN1A gene mutant form inhibits the reaction [Doxorubicin results in increased expression of IL6 mRNA] (PMID 21920376)
- CDKN1A gene mutant form inhibits the reaction [Doxorubicin results in increased expression of IL6 protein] (PMID 21920376)
- CDKN1A gene mutant form inhibits the reaction [Doxorubicin results in increased expression of NPPA mRNA] (PMID 21920376)
- CDKN1A gene mutant form inhibits the reaction [Doxorubicin results in increased expression of TNF protein] (PMID 21920376)
- CDKN1A results in decreased susceptibility to Doxorubicin (PMID 21920376)
- Lovastatin inhibits the reaction [Doxorubicin results in increased expression of CDKN1A mRNA] (PMID 22712078)
- [[MT1 protein co-treated with MT2 protein] affects the susceptibility to Doxorubicin] which affects the expression of CDKN1A mRNA (PMID 21040762)
- SIRT6 protein inhibits the reaction [Doxorubicin results in increased expression of CDKN1A mRNA] (PMID 38395252)
- TRP53 gene mutant form inhibits the reaction [Doxorubicin results in increased expression of CDKN1A mRNA] (PMID 16013437)
- SIRT6 protein inhibits the reaction [Doxorubicin results in increased expression of CDKN2A mRNA] (PMID 38395252)
- Doxorubicin promotes the reaction [thymoquinone results in decreased expression of CEACAM20 protein] (PMID 34605108)
- thymoquinone promotes the reaction [Doxorubicin results in decreased expression of CEACAM20 protein] (PMID 34605108)
- Doxorubicin promotes the reaction [Bortezomib results in increased expression of CEBPB protein alternative form] (PMID 30482226)
- Doxorubicin promotes the reaction [CEBPB protein alternative form promotes the reaction [[Chloroquine co-treated with Bortezomib] results in increased expression of DDIT3 protein]] (PMID 30482226)
- Doxorubicin promotes the reaction [CEBPB protein alternative form promotes the reaction [[Chloroquine co-treated with Bortezomib] results in increased expression of IFNG protein]] (PMID 30482226)
- Doxorubicin promotes the reaction [CEBPB protein alternative form promotes the reaction [[Chloroquine co-treated with Bortezomib] results in increased expression of MKI67 protein]] (PMID 30482226)
- Doxorubicin promotes the reaction [[Chloroquine co-treated with Bortezomib] results in increased expression of CEBPB protein alternative form] (PMID 30482226)
- Doxorubicin promotes the reaction [Chloroquine results in increased expression of CEBPB protein alternative form] (PMID 30482226)
- Metformin inhibits the reaction [Doxorubicin results in increased activity of CES1G protein] (PMID 38364893)
- CFB protein affects the susceptibility to Doxorubicin (PMID 17522263)
- CFD gene mutant form results in decreased susceptibility to Doxorubicin (PMID 16951374)
- [[MT1 protein co-treated with MT2 protein] affects the susceptibility to Doxorubicin] which affects the expression of CFD mRNA (PMID 21040762)
- [[MT1 protein co-treated with MT2 protein] affects the susceptibility to Doxorubicin] which affects the expression of CHIL3 mRNA (PMID 21040762)
- [Dexrazoxane co-treated with Doxorubicin] results in decreased expression of CHST15 protein (PMID 30517846)
- Doxorubicin results in increased secretion of [CKM protein binds to CKB protein] (PMID 38984448)
- protosappanin A inhibits the reaction [Doxorubicin results in increased secretion of [CKM protein binds to CKB protein]] (PMID 38984448)
- 3,3'-diindolylmethane inhibits the reaction [Doxorubicin results in increased activity of CKM protein] (PMID 38327044)
- [Docetaxel co-treated with Doxorubicin] results in increased expression of CKM protein (PMID 20457137)
- tetrathiomolybdate inhibits the reaction [Doxorubicin results in increased expression of CKM protein] (PMID 16242529)
- GRK2 promotes the reaction [Doxorubicin results in increased secretion of CKMB protein] (PMID 39914624)
- Methimazole affects the reaction [Doxorubicin results in increased activity of CKMB protein] (PMID 19577608)
- [[MT1 protein co-treated with MT2 protein] affects the susceptibility to Doxorubicin] which affects the expression of CLCA1 mRNA (PMID 21040762)
- [Doxorubicin co-treated with Razoxane] results in decreased expression of CLU protein (PMID 12714334)
- CNR1 protein affects the susceptibility to Doxorubicin (PMID 19942623)
- 2,3,5,4'-tetrahydroxystilbene 2-O-glucopyranoside inhibits the reaction [Doxorubicin results in increased expression of COL1A1 mRNA] (PMID 29064158)
- GSK2795039 inhibits the reaction [Doxorubicin results in increased expression of COL1A1 protein] (PMID 36764612)
- [[MT1 protein co-treated with MT2 protein] affects the susceptibility to Doxorubicin] which affects the expression of COL1A1 mRNA (PMID 21040762)
- SIRT1 protein affects the reaction [Doxorubicin results in increased expression of COL1A1 protein] (PMID 37030624)
- SRT1720 inhibits the reaction [Doxorubicin results in increased expression of COL1A1 protein] (PMID 37030624)
- [[MT1 protein co-treated with MT2 protein] affects the susceptibility to Doxorubicin] which affects the expression of COL3A1 mRNA (PMID 21040762)
- 2,3,5,4'-tetrahydroxystilbene 2-O-glucopyranoside inhibits the reaction [Doxorubicin results in increased expression of COL4A1 mRNA] (PMID 29064158)
- 2,3,5,4'-tetrahydroxystilbene 2-O-glucopyranoside inhibits the reaction [Doxorubicin results in increased expression of COL4A1 protein] (PMID 29064158)
- 2,3,5,4'-tetrahydroxystilbene 2-O-glucopyranoside inhibits the reaction [Doxorubicin results in increased expression of COL4A2 mRNA] (PMID 29064158)
- [[MT1 protein co-treated with MT2 protein] affects the susceptibility to Doxorubicin] which affects the expression of COL6A1 mRNA (PMID 21040762)
- [[MT1 protein co-treated with MT2 protein] affects the susceptibility to Doxorubicin] which affects the expression of COL6A2 mRNA (PMID 21040762)
- [[MT1 protein co-treated with MT2 protein] affects the susceptibility to Doxorubicin] which affects the expression of COLEC11 mRNA (PMID 21040762)
- [Doxorubicin co-treated with Dexrazoxane] results in increased expression of COQ4 mRNA (PMID 26873546)
- [Doxorubicin co-treated with Dexrazoxane] results in increased expression of COQ5 mRNA (PMID 26873546)
- [Doxorubicin co-treated with Dexrazoxane] results in decreased expression of COX15 mRNA (PMID 26873546)
- sodium nitrate inhibits the reaction [Doxorubicin results in increased expression of COX4I1 protein] (PMID 21251210)
- [Doxorubicin co-treated with MT2A protein] results in increased expression of COX5A protein (PMID 16144979)
- [MT2A protein affects the expression of COX5A protein] which results in decreased susceptibility to Doxorubicin (PMID 16144979)
- MT2A protein inhibits the reaction [Doxorubicin results in decreased expression of COX5A protein] (PMID 16144979)
- [Doxorubicin co-treated with Dexrazoxane] results in increased expression of COX6C mRNA (PMID 26873546)
- [Doxorubicin co-treated with Dexrazoxane] results in increased expression of COX7B mRNA (PMID 26873546)
- [Doxorubicin co-treated with Dexrazoxane] results in decreased expression of COX8C mRNA (PMID 26873546)
- SIRT6 protein inhibits the reaction [Doxorubicin results in decreased expression of CPT1A mRNA] (PMID 38395252)
- [Doxorubicin co-treated with Dexrazoxane] results in decreased expression of CPT1C mRNA (PMID 26873546)
- [Doxorubicin co-treated with Dexrazoxane] results in increased expression of CPT2 mRNA (PMID 26873546)
- sodium nitrate inhibits the reaction [Doxorubicin results in increased expression of CRYAB protein] (PMID 21251210)
- CSF3 protein inhibits the reaction [Doxorubicin results in decreased expression of CSF3R protein] (PMID 17334414)
- CSF3 protein inhibits the reaction [Doxorubicin results in decreased expression of DES protein] (PMID 17334414)
- CSF3 protein inhibits the reaction [Doxorubicin results in decreased expression of GATA4 protein] (PMID 17334414)
- CSF3 protein inhibits the reaction [Doxorubicin results in decreased phosphorylation of and results in decreased activity of MAPK1 protein] (PMID 17334414)
- CSF3 protein inhibits the reaction [Doxorubicin results in decreased phosphorylation of and results in decreased activity of MAPK3 protein] (PMID 17334414)
- CSF3 protein inhibits the reaction [Doxorubicin results in increased expression of PTGS2 protein] (PMID 17334414)
- CTNNB1 gene mutant form results in decreased susceptibility to Doxorubicin (PMID 20237062)
- PARP1 protein promotes the reaction [Doxorubicin results in increased expression of CTSB mRNA] (PMID 19001878)
- PARP1 protein promotes the reaction [Doxorubicin results in increased expression of CTSL mRNA] (PMID 19001878)
- Genistein inhibits the reaction [Doxorubicin results in increased expression of CXCL15 protein] (PMID 30734460)
- IL1B protein promotes the reaction [[Doxorubicin co-treated with Nanotubes, Carbon] results in increased expression of CXCL9 mRNA] (PMID 32068018)
- Nanotubes, Carbon promotes the reaction [Doxorubicin results in increased expression of CXCL9 mRNA] (PMID 32068018)
- TNF protein promotes the reaction [[Doxorubicin co-treated with Nanotubes, Carbon] results in increased expression of CXCL9 mRNA] (PMID 32068018)
- [Vancomycin co-treated with Neomycin co-treated with Cilastatin, Imipenem Drug Combination] inhibits the reaction [Doxorubicin results in increased expression of CXCL9 mRNA] (PMID 32068018)
- [Vancomycin co-treated with Neomycin co-treated with Cilastatin, Imipenem Drug Combination] inhibits the reaction [Nanotubes, Carbon promotes the reaction [Doxorubicin results in increased expression of CXCL9 mRNA]] (PMID 32068018)
- GSK2795039 inhibits the reaction [Doxorubicin results in increased expression of CYBA protein] (PMID 36764612)
- corosolic acid inhibits the reaction [Doxorubicin results in increased expression of CYBB mRNA] (PMID 34296331)
- corosolic acid inhibits the reaction [Doxorubicin results in increased expression of CYBB protein] (PMID 34296331)
- CYBB protein promotes the reaction [[Doxorubicin co-treated with NADP] results in increased abundance of Superoxides] (PMID 17275678)
- GSK2795039 inhibits the reaction [Doxorubicin results in increased expression of CYBB protein] (PMID 36764612)
- [Doxorubicin co-treated with Dexrazoxane] results in increased expression of CYCS mRNA (PMID 26873546)
- Metformin inhibits the reaction [Doxorubicin results in increased secretion of CYCS protein] (PMID 37453608)
- [[MT1 protein co-treated with MT2 protein] affects the susceptibility to Doxorubicin] which affects the expression of CYCT mRNA (PMID 21040762)
- Lovastatin inhibits the reaction [Doxorubicin results in increased expression of CYP1A1 mRNA] (PMID 22712078)
- [[MT1 protein co-treated with MT2 protein] affects the susceptibility to Doxorubicin] which affects the expression of CYP1A1 mRNA (PMID 21040762)
- [[MT1 protein co-treated with MT2 protein] affects the susceptibility to Doxorubicin] which affects the expression of CYP1B1 mRNA (PMID 21040762)
- [Doxorubicin co-treated with Dexrazoxane] results in decreased expression of CYP2C23 mRNA (PMID 26873546)
- [Doxorubicin co-treated with Dexrazoxane] results in decreased expression of CYP2C67 mRNA (PMID 26873546)
- CYP2J2 protein inhibits the reaction [Doxorubicin results in increased activity of MYH7 protein] (PMID 19429816)
- CYP2J2 protein results in increased metabolism of and results in decreased susceptibility to Doxorubicin (PMID 19429816)
- [Doxorubicin co-treated with Dexrazoxane] results in decreased expression of CYP7B1 mRNA (PMID 26873546)
- [Doxorubicin co-treated with Dexrazoxane] results in decreased expression of DAPL1 mRNA (PMID 26873546)
- [Doxorubicin co-treated with Dexrazoxane] results in decreased expression of DAXX mRNA (PMID 26873546)
- [Docetaxel co-treated with Doxorubicin] results in increased expression of DBI protein (PMID 20457137)
- [[MT1 protein co-treated with MT2 protein] affects the susceptibility to Doxorubicin] which affects the expression of DBP mRNA (PMID 21040762)
- [Doxorubicin co-treated with Dexrazoxane] results in increased expression of DBT mRNA (PMID 26873546)
- Doxorubicin promotes the reaction [[Bortezomib co-treated with Chloroquine] results in increased expression of DDIT3 protein] (PMID 30482226)
- Doxorubicin promotes the reaction [Bortezomib results in increased expression of DDIT3 protein] (PMID 30482226)
- Doxorubicin promotes the reaction [Chloroquine results in increased expression of DDIT3 protein] (PMID 30482226)
- [Doxorubicin co-treated with Dexrazoxane] results in increased expression of DECR1 mRNA (PMID 26873546)
- [Doxorubicin co-treated with Folic Acid] results in increased expression of DEFA24 mRNA (PMID 28608983)
- EPO protein inhibits the reaction [Doxorubicin results in decreased expression of DES protein] (PMID 16449733)
- Sildenafil Citrate inhibits the reaction [Doxorubicin affects the localization of DES protein] (PMID 15811867)
- [Doxorubicin co-treated with Dexrazoxane] results in increased expression of DLST mRNA (PMID 26873546)
- [Doxorubicin co-treated with Dexrazoxane] results in increased expression of DMAC2L mRNA (PMID 26873546)
- DMD protein affects the reaction [Doxorubicin results in decreased expression of HSPH1 mRNA] (PMID 17888722)
- DMD protein affects the reaction [Doxorubicin results in decreased expression of POSTN mRNA] (PMID 17888722)
- DMD protein affects the reaction [Doxorubicin results in decreased expression of SPP1 mRNA] (PMID 17888722)
- DMD protein affects the reaction [Doxorubicin results in increased expression of DSC2 mRNA] (PMID 17888722)
- DMD protein affects the reaction [Doxorubicin results in increased expression of MYL7 mRNA] (PMID 17888722)
- DMD protein affects the reaction [Doxorubicin results in increased expression of SPSB1 mRNA] (PMID 17888722)
- [Dexrazoxane co-treated with Doxorubicin] results in decreased expression of DPT protein (PMID 30517846)
- [[MT1 protein co-treated with MT2 protein] affects the susceptibility to Doxorubicin] which affects the expression of DUSP6 mRNA (PMID 21040762)
- ECE1 protein results in increased susceptibility to Doxorubicin (PMID 20101000)
- [Doxorubicin co-treated with Dexrazoxane] results in increased expression of ECH1 mRNA (PMID 26873546)
- 2-(2-amino-3-methoxyphenyl)-4H-1-benzopyran-4-one inhibits the reaction [Doxorubicin results in increased expression of EDN1 mRNA] (PMID 17974986)
- RTKI cpd inhibits the reaction [Doxorubicin results in increased expression of EDN1 mRNA] (PMID 17974986)
- TLR4 protein affects the reaction [Doxorubicin results in increased expression of EDN1 mRNA] (PMID 18321777)
- TLR4 protein affects the reaction [Doxorubicin results in increased expression of EDN1 protein] (PMID 18321777)
- [Doxorubicin co-treated with Razoxane] results in decreased expression of EGR1 protein (PMID 12714334)
- Doxorubicin results in increased phosphorylation of and results in increased activity of EIF2AK3 protein (PMID 20656019)
- EIF3A results in increased susceptibility to Doxorubicin (PMID 21610145)
- Doxorubicin promotes the reaction [Harmaline results in decreased expression of ENG mRNA] (PMID 35963316)
- [Doxorubicin co-treated with MT2A protein] results in decreased expression of ENO3 protein (PMID 16144979)
- [[MT1 protein co-treated with MT2 protein] affects the susceptibility to Doxorubicin] which affects the expression of ENTPD5 mRNA (PMID 21040762)
- 6-chloro-2,3,4,9-tetrahydro-1H-carbazole-1-carboxamide inhibits the reaction [Resveratrol inhibits the reaction [Doxorubicin results in increased expression of EP300 protein]] (PMID 25665036)
- EP300 protein results in decreased susceptibility to Doxorubicin (PMID 14975762)
- Resveratrol inhibits the reaction [Doxorubicin results in increased expression of EP300 protein] (PMID 25665036)
- sirtinol inhibits the reaction [Resveratrol inhibits the reaction [Doxorubicin results in increased expression of EP300 protein]] (PMID 25665036)
- [Doxorubicin co-treated with Folic Acid] results in increased expression of EPHA7 mRNA (PMID 28608983)
- 2-(4-morpholinyl)-8-phenyl-4H-1-benzopyran-4-one inhibits the reaction [EPO protein results in increased susceptibility to Doxorubicin] (PMID 17928571)
- EPO protein inhibits the reaction [Doxorubicin results in decreased expression of EPOR protein] (PMID 16449733)
- EPO protein inhibits the reaction [Doxorubicin results in decreased expression of GATA4 protein] (PMID 16449733)
- EPO protein inhibits the reaction [Doxorubicin results in decreased phosphorylation of and results in decreased activity of MAPK1 protein] (PMID 16449733)
- EPO protein inhibits the reaction [Doxorubicin results in decreased phosphorylation of and results in decreased activity of MAPK3 protein] (PMID 16449733)
- EPO protein inhibits the reaction [Doxorubicin results in increased abundance of Reactive Oxygen Species] (PMID 17928571)
- EPO protein inhibits the reaction [Doxorubicin results in increased expression of PTGS2 protein] (PMID 16449733)
- EPO protein results in increased susceptibility to Doxorubicin (PMID 17928571)
- NRG1 protein affects the reaction [Doxorubicin affects the phosphorylation of ERBB2 protein] (PMID 15833803)
- [Doxorubicin co-treated with MT2A protein] results in increased expression of FABP3 protein (PMID 16144979)
- sodium nitrate inhibits the reaction [Doxorubicin results in increased expression of FABP3 protein] (PMID 21251210)
- [[MT1 protein co-treated with MT2 protein] affects the susceptibility to Doxorubicin] which affects the expression of FABP5 mRNA (PMID 21040762)
- [[MT1 protein co-treated with MT2 protein] affects the susceptibility to Doxorubicin] which affects the expression of FABP7 mRNA (PMID 21040762)
- [Doxorubicin co-treated with Dexrazoxane] results in decreased expression of FAF1 mRNA (PMID 26873546)
- [[MT1 protein co-treated with MT2 protein] affects the susceptibility to Doxorubicin] which affects the expression of FAM107A mRNA (PMID 21040762)
- FAS protein results in increased susceptibility to Doxorubicin (PMID 15652759)
- Niclosamide inhibits the reaction [Doxorubicin results in increased expression of FAS mRNA] (PMID 28318631)
- SIRT6 gene mutant form promotes the reaction [Doxorubicin results in increased expression of FAS mRNA] (PMID 34713381)
- [THBS1 protein alternative form co-treated with Doxorubicin] results in increased expression of FAS protein (PMID 15818399)
- TNFRSF1A protein affects the reaction [Doxorubicin results in decreased expression of FAS protein] (PMID 16505099)
- TNFRSF1B protein affects the reaction [Doxorubicin results in decreased expression of FAS protein] (PMID 16505099)
- SIRT6 gene mutant form promotes the reaction [Doxorubicin results in increased expression of FASL mRNA] (PMID 34713381)
- [THBS1 protein alternative form co-treated with Doxorubicin] results in increased expression of FASLG protein (PMID 15818399)
- [[MT1 protein co-treated with MT2 protein] affects the susceptibility to Doxorubicin] which affects the expression of FCGR2B mRNA (PMID 21040762)
- [[MT1 protein co-treated with MT2 protein] affects the susceptibility to Doxorubicin] which affects the expression of FCGR3 mRNA (PMID 21040762)
- [[MT1 protein co-treated with MT2 protein] affects the susceptibility to Doxorubicin] which affects the expression of FGF1 mRNA (PMID 21040762)
- [[MT1 protein co-treated with MT2 protein] affects the susceptibility to Doxorubicin] which affects the expression of FGF9 mRNA (PMID 21040762)
- [Doxorubicin co-treated with Dexrazoxane] results in increased expression of FH1 mRNA (PMID 26873546)
- 2,3,5,4'-tetrahydroxystilbene 2-O-glucopyranoside inhibits the reaction [Doxorubicin results in increased expression of FN1 mRNA] (PMID 29064158)
- 2,3,5,4'-tetrahydroxystilbene 2-O-glucopyranoside inhibits the reaction [Doxorubicin results in increased expression of FN1 protein] (PMID 29064158)
- Niclosamide inhibits the reaction [Doxorubicin results in increased expression of FN1 protein] (PMID 28318631)
- FNDC5 protein inhibits the reaction [Doxorubicin results in decreased expression of and results in decreased activity of SOD2 protein] (PMID 37499777)
- FNDC5 protein inhibits the reaction [Doxorubicin results in decreased expression of GCLC mRNA] (PMID 37499777)
- FNDC5 protein inhibits the reaction [Doxorubicin results in decreased expression of GCLM mRNA] (PMID 37499777)
- FNDC5 protein inhibits the reaction [Doxorubicin results in decreased expression of GPX1 mRNA] (PMID 37499777)
